Caption: This figure is adapted from previous work (9, 29). HTHD, 4-hydroxy-2,3,4,5-tetrahydrodipicolinate; THD, 2,3,4,5-tetrahydrodipicolinate; SDAP, N-succinyl-L-2,6-diaminoheptanedioate; SAOP, N-succinyl-L-2-amino-6-oxoheptanedioate; 2,6-DAP, 2,6-diaminopimelate; meso-DAP, meso-2,6-diaminopimelate. Pseudogene is in grey and enriched host genes of bacterial origin are in green. The exchanges of intermediates among Portiera, Hamiltonella and Rickettsia are speculated.
Paper: Lysine provisioning by horizontally acquired genes promotes mutual dependence between whitefly and two intracellular symbionts. Xi-Yu Bao, et al. PLoS Pathog. 2021 Nov;17(11):e1010120. PMC8659303, F1
Pathway figure: Lysine synthesis pathway in B. tabaci MEAM1
